# Laron syndrome
KEGG disease H02037
Also called: Growth hormone insensitivity syndrome; Pituitary dwarfism II
Category: Endocrine and metabolic disease

Laron syndrome is a rare autosomal recessive disease characterized by insensitivity to growth hormone (GH). The disorder is caused by mutations of the gene encoding the GH receptor (GHR), leading to defective functioning of the GH-IGF1 signalling pathway. The main phenotypic feature is dwarfism, noticeable from birth. Patients have an elevated level of GH and undetectable, or very low IGF1 concentrations in serum.

Genes
- GHR (growth hormone receptor)

Pathways
- JAK-STAT signaling pathway (hsa04630)
- Growth hormone synthesis, secretion and action (hsa04935)

Networks
- GHRH-GH-IGF signaling (nt06324)
- JAK-STAT signaling (nt06518)

Parent group
- Growth hormone deficiency
- Hypopituitarism

Classification
- Human diseases in ICD-11 classification > 05 Endocrine, nutritional or metabolic diseases > Endocrine diseases > Disorders of the pituitary hormone system > 5A61  Hypofunction or certain other specified disorders of pituitary gland
- Pathway-based classification of diseases > Signal transduction > nt06518  JAK-STAT signaling
- Pathway-based classification of diseases > Endocrine system > nt06324  GHRH-GH-IGF signaling

Cross-references
- ICD-11: 5A61.0
- MeSH: D046150
- OMIM: 262500

References
- Janecka A et al. Clinical and Molecular Features of Laron Syndrome, A Genetic Disorder Protecting from Cancer. In Vivo 30:375-81 (2016)
- Edery M et al. Lack of hormone binding in COS-7 cells expressing a mutated growth hormone receptor found in Laron dwarfism. J Clin Invest 91:838-44 (1993) PMID:8450064 [GHR]
